Midodrine
Homo sapiens, Comparative Toxicogenomics Database, MeSH D008879

Interactions in context:
- Midodrine inhibits the reaction [SLC47A1 protein results in increased uptake of 1-Methyl-4-phenylpyridinium] (PMID 22419765)
- Midodrine inhibits the reaction [SLC47A2 protein results in increased uptake of 1-Methyl-4-phenylpyridinium] (PMID 22419765)

Effects on cell and tissue processes:
- Midodrine results in increased regulation of blood pressure, in Cardiovascular System (PMID 14727996)
